A biotransformation pathway from the community package package
https://pubchem.ncbi.nlm.nih.gov/compound/2519

Pathway: Caffeine P > 0.1 (enviPath, community package).